Reaction: H+ + NADPH + O2 + 7-Ethoxy-4-trifluoromethylcoumarin <-> Ethanol + NADP+ + 4-(Trifluoromethyl)umbelliferone (SABIO-RK)

Canis familiaris: unspecific monooxygenase (EC 1.14.14.1), CYP2B11 (P24460). Source: Ordered chimerogenesis applied to CYP2B P450 enzymes (PMID 27015760).
  NADPH + H+ + 7-Ethoxy-4-trifluoromethylcoumarin + O2 => NADP+ + Ethanol + 4-(Trifluoromethyl)umbelliferone; recombinant; pH 7.4, 22 °C; concentration(unknown compound) 2e-05 to 3e-05 g, concentration(NADPH) 0.00015 M, specific enz. activity 6.833e-08 ± 1e-09 mol s^-1 g^-1, concentration(7-Ethoxy-4-trifluoromethylcoumarin) 5e-05 to 0.015 M, kcat 0.2833 s^-1, Km(7-Ethoxy-4-trifluoromethylcoumarin) 0.0082 ± 0.0008 M
  H+ + 7-Ethoxy-4-trifluoromethylcoumarin + O2 + NADPH => Ethanol + NADP+ + 4-(Trifluoromethyl)umbelliferone; recombinant; pH 7.4, 22 °C; concentration(NADPH) 0.00015 M, Km(7-Ethoxy-4-trifluoromethylcoumarin) 0.0104 ± 0.0006 M, concentration(7-Ethoxy-4-trifluoromethylcoumarin) 5e-05 to 0.015 M, concentration(unknown compound) 2e-05 to 3e-05 g, specific enz. activity 3.967e-08 ± 5e-10 mol s^-1 g^-1
  NADPH + O2 + H+ + 7-Ethoxy-4-trifluoromethylcoumarin => 4-(Trifluoromethyl)umbelliferone + Ethanol + NADP+; recombinant; pH 7.4, 22 °C; concentration(unknown compound) 2e-05 to 3e-05 g, concentration(NADPH) 0.00015 M, concentration(7-Ethoxy-4-trifluoromethylcoumarin) 5e-05 to 0.015 M, Km(7-Ethoxy-4-trifluoromethylcoumarin) 0.0221 ± 0.0037 M, specific enz. activity 6e-08 ± 1.667e-09 mol s^-1 g^-1
  7-Ethoxy-4-trifluoromethylcoumarin + NADPH + O2 + H+ => NADP+ + 4-(Trifluoromethyl)umbelliferone + Ethanol; recombinant; pH 7.4, 22 °C; concentration(NADPH) 0.00015 M, concentration(7-Ethoxy-4-trifluoromethylcoumarin) 5e-05 to 0.015 M, concentration(unknown compound) 2e-05 to 3e-05 g, Km(7-Ethoxy-4-trifluoromethylcoumarin) 0.0092 ± 0.0011 M, specific enz. activity 7.167e-08 ± 1.667e-09 mol s^-1 g^-1
  O2 + 7-Ethoxy-4-trifluoromethylcoumarin + H+ + NADPH => NADP+ + 4-(Trifluoromethyl)umbelliferone + Ethanol; recombinant; pH 7.4, 22 °C; concentration(unknown compound) 2e-05 to 3e-05 g, Km(7-Ethoxy-4-trifluoromethylcoumarin) 0.0043 ± 0.0005 M, concentration(7-Ethoxy-4-trifluoromethylcoumarin) 5e-05 to 0.015 M, specific enz. activity 5.967e-08 ± 1.167e-09 mol s^-1 g^-1, concentration(NADPH) 0.00015 M
  H+ + NADPH + O2 + 7-Ethoxy-4-trifluoromethylcoumarin => 4-(Trifluoromethyl)umbelliferone + NADP+ + Ethanol; recombinant; pH 7.4, 22 °C; specific enz. activity 4.9e-08 ± 6.667e-10 mol s^-1 g^-1, concentration(unknown compound) 2e-05 to 3e-05 g, concentration(7-Ethoxy-4-trifluoromethylcoumarin) 5e-05 to 0.015 M, concentration(NADPH) 0.00015 M, Km(7-Ethoxy-4-trifluoromethylcoumarin) 0.0058 ± 0.0006 M
  7-Ethoxy-4-trifluoromethylcoumarin + NADPH + H+ + O2 => 4-(Trifluoromethyl)umbelliferone + Ethanol + NADP+; recombinant; pH 7.4, 22 °C; concentration(NADPH) 0.00015 M, concentration(unknown compound) 2e-05 to 3e-05 g, Km(7-Ethoxy-4-trifluoromethylcoumarin) 0.0203 ± 0.0035 M, concentration(7-Ethoxy-4-trifluoromethylcoumarin) 5e-05 to 0.015 M, specific enz. activity 1.4e-08 ± 1.167e-09 mol s^-1 g^-1
  7-Ethoxy-4-trifluoromethylcoumarin + NADPH + O2 + H+ => NADP+ + 4-(Trifluoromethyl)umbelliferone + Ethanol; recombinant; pH 7.4, 22 °C; Km(7-Ethoxy-4-trifluoromethylcoumarin) 0.0122 ± 0.0022 M, concentration(NADPH) 0.00015 M, concentration(unknown compound) 2e-05 to 3e-05 g, specific enz. activity 1.233e-08 ± 1.667e-10 mol s^-1 g^-1, concentration(7-Ethoxy-4-trifluoromethylcoumarin) 5e-05 to 0.015 M
  NADPH + O2 + H+ + 7-Ethoxy-4-trifluoromethylcoumarin => Ethanol + NADP+ + 4-(Trifluoromethyl)umbelliferone; recombinant; pH 7.4, 22 °C; concentration(NADPH) 0.00015 M, concentration(unknown compound) 2e-05 to 3e-05 g, Km(7-Ethoxy-4-trifluoromethylcoumarin) 0.016 ± 0.0027 M, concentration(7-Ethoxy-4-trifluoromethylcoumarin) 5e-05 to 0.015 M, specific enz. activity 7.167e-08 ± 1.667e-09 mol s^-1 g^-1
  O2 + 7-Ethoxy-4-trifluoromethylcoumarin + H+ + NADPH => 4-(Trifluoromethyl)umbelliferone + NADP+ + Ethanol; recombinant; pH 7.4, 22 °C; concentration(NADPH) 0.00015 M, specific enz. activity 1.233e-08 ± 6.667e-10 mol s^-1 g^-1, concentration(unknown compound) 2e-05 to 3e-05 g, concentration(7-Ethoxy-4-trifluoromethylcoumarin) 5e-05 to 0.015 M, Km(7-Ethoxy-4-trifluoromethylcoumarin) 0.0267 ± 0.0041 M
  NADPH + 7-Ethoxy-4-trifluoromethylcoumarin + H+ + O2 => Ethanol + NADP+ + 4-(Trifluoromethyl)umbelliferone; recombinant; pH 7.4, 22 °C; concentration(unknown compound) 2e-05 to 3e-05 g, concentration(7-Ethoxy-4-trifluoromethylcoumarin) 5e-05 to 0.015 M, specific enz. activity 1.412e-07 ± 3.333e-10 mol s^-1 g^-1, Km(7-Ethoxy-4-trifluoromethylcoumarin) 0.0041 ± 0.0004 M, concentration(NADPH) 0.00015 M
  7-Ethoxy-4-trifluoromethylcoumarin + NADPH + H+ + O2 => Ethanol + NADP+ + 4-(Trifluoromethyl)umbelliferone; recombinant; pH 7.4, 22 °C; concentration(NADPH) 0.00015 M, specific enz. activity 1.01e-07 ± 1.667e-10 mol s^-1 g^-1, concentration(unknown compound) 2e-05 to 3e-05 g, concentration(7-Ethoxy-4-trifluoromethylcoumarin) 5e-05 to 0.015 M, Km(7-Ethoxy-4-trifluoromethylcoumarin) 0.0024 ± 0.0003 M
Homo sapiens: unspecific monooxygenase (EC 1.14.14.1), CYP2B6 (P20813). Source: Functional characterization of single nucleotide polymorphisms with amino acid substitution in CYP1A2, CYP2A6, and CYP2B6 found in the Japanese population (PMID 15681899).
  NADPH + H+ + O2 + 7-Ethoxy-4-trifluoromethylcoumarin => NADP+ + 4-(Trifluoromethyl)umbelliferone + Ethanol; tissue liver; rate law Michaelis-Menten; recombinant; pH 7.6, 37 °C; concentration(7-Ethoxy-4-trifluoromethylcoumarin) 1e-06 to 5e-05 M, Km(7-Ethoxy-4-trifluoromethylcoumarin) 1.67e-05 ± 7e-06 M, kcat 0.005017 ± 0.001767 s^-1, concentration(unknown compound) 7.5e-08 M, kcat/Km(7-Ethoxy-4-trifluoromethylcoumarin) 366.7 M^-1 s^-1, concentration(NADPH) 0.001 M
  H+ + 7-Ethoxy-4-trifluoromethylcoumarin + O2 + NADPH => 4-(Trifluoromethyl)umbelliferone + Ethanol + NADP+; tissue liver
  7-Ethoxy-4-trifluoromethylcoumarin + O2 + H+ + NADPH => NADP+ + 4-(Trifluoromethyl)umbelliferone + Ethanol; tissue liver
  7-Ethoxy-4-trifluoromethylcoumarin + O2 + H+ + NADPH => Ethanol + 4-(Trifluoromethyl)umbelliferone + NADP+; tissue liver
Homo sapiens: unspecific monooxygenase (EC 1.14.14.1), CYP2B6 (P20813). Source: Ordered chimerogenesis applied to CYP2B P450 enzymes (PMID 27015760).
  7-Ethoxy-4-trifluoromethylcoumarin + H+ + NADPH + O2 => 4-(Trifluoromethyl)umbelliferone + Ethanol + NADP+; recombinant; pH 7.4, 22 °C; Km(7-Ethoxy-4-trifluoromethylcoumarin) 0.0035 ± 0.0006 M, concentration(7-Ethoxy-4-trifluoromethylcoumarin) 5e-05 to 0.015 M, specific enz. activity 4.95e-08 ± 1.667e-10 mol s^-1 g^-1, kcat 0.2833 s^-1, concentration(unknown compound) 2e-05 to 3e-05 g, concentration(NADPH) 0.00015 M